Capsaicin biosynthetic pathway modified from Arora et al
Capsaicin: From Plants to a Cancer-Suppressing Agent. Angela M. Chapa-Oliver, et al. Molecules. 2016 Aug;21(8):931. PMC6274000, F2

Capsaicin biosynthetic pathway modified from Arora et al. []. Enzymes involved in the biosynthetic pathway: PAL, phenylalanine ammonia lyase; C4H, cinnamic acid 4-hydroxylase; Ca3H, coumaric acid 3-hydroxylase; COMT, caffeic acid O-methyltransferase; pAMT, putative aminotransferase; BCAT, branchedchain amino acid transferase; FAS fatty acid synthase complex, KAS, β-ketoacyl-[acyl-carrier-protein] (ACP) synthase; ACL, acyl carrier protein; FATA, acyl-ACP thioesterase; Desnaturase; ACS, acyl-CoA synthase; CS, capsaicin synthase.

Possible Homo sapiens genes, matched automatically to the figure's text: ACLY, FAS, COMT, CS
